LRRN4 (Homo sapiens): relations recorded in Comparative Toxicogenomics Database
Gene-to-gene relations here were derived automatically, often by joining two papers through a shared chemical. They need not mean that one gene acts on the other.

LRRN4 has its expression controlled by NOG [PMID 27188386]; PPARA [PMID 19710929].
LRRN4 is affected by 2,3,7,8-tetrachlorodibenzodioxine [PMID 20106945, 21632981]; 4,4'-sulfonyldiphenol [PMID 31601247]; Licochalcone B [PMID 33647349]; N(alpha)-methyl-L-tryptophan [PMID 31054353]; all-trans-retinoic acid [PMID 21934132, 31600526]; benzo[a]pyrene [PMID 20106945, 21632981, 21871943, 27901495]; bis(2-ethylhexyl) phthalate [PMID 31163220]; copper(II) sulfate [PMID 19549813]; cyclosporin A [PMID 19159671]; cytarabine [PMID 21198554]; dorsomorphin [PMID 27188386]; doxorubicin [PMID 29803840]; hexamethylene diisocyanate [PMID 25445006]; mercury dibromide [PMID 26272509]; methylarsonous acid [PMID 23487506]; panobinostat [PMID 27188386]; pirinixic acid [PMID 19710929]; sunitinib [PMID 31533062]; trichostatin A [PMID 24935251]; urethane [PMID 28818685]; valproic acid [PMID 23179753, 24383497, 25979313, 26272509, 27188386, 29154799].